Organism: Pseudomonas fluorescens (strain Pf0-1)

Sub-pathway: N-acetyl-alpha-D-glucosamine 1-phosphate from alpha-D-glucosamine 6-phosphate (route II)
Step 2 of 2: Bifunctional protein GlmU, gene glmU (Pfl01_5728), UniProt Q3K443, EC 2.7.7.23, 2.3.1.157
  alpha-D-glucosamine 1-phosphate + acetyl-CoA = N-acetyl-alpha-D-glucosamine 1-phosphate + CoA + H(+) [RHEA:13725]
  N-acetyl-alpha-D-glucosamine 1-phosphate + UTP + H(+) = UDP-N-acetyl-alpha-D-glucosamine + diphosphate [RHEA:13509]
  Cofactors: Mg(2+)
  Location: Cytoplasm
  Function: Catalyzes the last two sequential reactions in the de novo biosynthetic pathway for UDP-N-acetylglucosamine (UDP-GlcNAc). The C-terminal domain catalyzes the transfer of acetyl group from acetyl coenzyme A to glucosamine-1-phosphate (GlcN-1-P) to produce N-acetylglucosamine-1-phosphate (GlcNAc-1-P), which is converted into UDP-GlcNAc by the transfer of uridine 5-monophosphate (from uridine 5-triphosphate), a reaction catalyzed by the N-terminal domain.
  Evidence for the pathway: by sequence model

Sub-pathway: UDP-N-acetyl-alpha-D-glucosamine from N-acetyl-alpha-D-glucosamine 1-phosphate
Step 1 of 1: Bifunctional protein GlmU, gene glmU (Pfl01_5728), UniProt Q3K443, EC 2.7.7.23, 2.3.1.157
  alpha-D-glucosamine 1-phosphate + acetyl-CoA = N-acetyl-alpha-D-glucosamine 1-phosphate + CoA + H(+) [RHEA:13725]
  N-acetyl-alpha-D-glucosamine 1-phosphate + UTP + H(+) = UDP-N-acetyl-alpha-D-glucosamine + diphosphate [RHEA:13509]
  Cofactors: Mg(2+)
  Location: Cytoplasm
  Evidence for the pathway: by sequence model

Pathway: UDP-N-acetyl-alpha-D-glucosamine biosynthesis (nucleotide-sugar biosynthesis) in Pseudomonas fluorescens (strain Pf0-1).
